Automatic matches of the figure's words to Homo sapiens gene names (unchecked): DECR1, GCLM, SLC7A11

Caption: Under conditions of acute hypoxia, the production of reactive oxygen species (ROS) by the electron transport chain (ETC) is increased. HIFs activate the transcription of the following: genes encoding enzymes of the serine synthesis pathway (SSP) and mitochondrial one‐carbon metabolism (m1CM) to increase the production of NADPH, which is used to convert oxidized glutathione (GSSG) to its reduced form (GSH); and genes encoding SLC7A11 and GCLM to increase glutathione production. Reduced glutathione is used to reverse the oxidation of cellular proteins (Proteinox) to their reduced forms (Proteinred). HIFs also induce expression of pluripotency factors that specify the breast cancer stem cell (BCSC) phenotype. Hypoxia induces the BCSC phenotype, but only if mitochondrial redox homeostasis is maintained.
Paper: Hypoxia‐inducible factors: coupling glucose metabolism and redox regulation with induction of the breast cancer stem cell phenotype. Gregg L Semenza. EMBO J. 2017 Feb 1;36(3):252-259. PMC5286373, F4
Pathway figure: Hypoxia‐inducible factors: coupling glucose metabolism and redox regulation with induction of the breast cancer stem cell phenotype
